Pathway figure: Proposed metabolic reprogramming of MCF-10A breast epithelial cells upon 48 h incubation with BA or UA
Paper: Triple Negative Breast Cancer and Breast Epithelial Cells Differentially Reprogram Glucose and Lipid Metabolism upon Treatment with Triterpenic Acids. Ângela R. Guerra, et al. Biomolecules. 2020 Aug;10(8):1163. PMC7464159, F7

Caption: Proposed metabolic reprogramming of MCF-10A breast epithelial cells upon 48 h incubation with BA or UA. Effects of BA and UA are represented by purple and green circles, respectively. ADP/ATP, adenosine di/triphosphate; NAD+/NADH, nicotinamide adenine dinucleotide/reduced form; Cho, choline; PC, phosphocholine; GPC, glycerophosphocholine; PTC, phosphatidylcholine; UDP, uridine diphosphate; UDP-GlcNAc, UDP-N-acetyl-glucosamine; FAs, fatty acids; HBP, hexosamine biosynthetic pathway; TCA, tricarboxylic acid cycle; G3P, glyceraldehyde 3-phosphate; OXPHOS; Oxidative phosphorylation.
